Pathway figure: Proposed model of IFN and inflammasome activation by HCMV and IL-1B inhibition by IE86
Paper: Human Cytomegalovirus Immediate Early 86-kDa Protein Blocks Transcription and Induces Degradation of the Immature Interleukin-1β Protein during Virion-Mediated Activation of the AIM2 Inflammasome. Sara Botto, et al. mBio. 2019 Jan-Feb;10(1):e02510-18. PMC6372796, F9
Text mining of the figure suggests these Homo sapiens genes: IFNAR1, IFNAR2, CGAS, GSDMD, AIM2, STAT1, STAT2, IRF3, IL16, MIP

Caption: Proposed model of IFN and inflammasome activation by HCMV and IL-1β inhibition by IE86. Cellular entry of HCMV particles into THP-1 cells is detected by the dsDNA-reactive PRR cGAS, which synthesizes 2′,3′-cGAMP and triggers STING-mediated activation of IRFs and NF-κB. These then induce transcription of type I IFN and pro-IL-1β, and the IFN-dependent pathway drives AIM2 expression, enabling virus-mediated activation of the inflammasome, formation of GSDMD pores, and IL-1β secretion. Expression of the HCMV IE86 protein counteracts this response both by inhibiting pro-IL-1β transcription and by leading to degradation of the pro-IL-1β protein. MIEP, major immediate-early promoter; ISGs, interferon-stimulated genes.
